Pathway figure: Metabolic pathway analysis of all detected carbohydrates, amino acids and fatty acids after fermentation of okara
Paper: A metabolomic approach to understand the solid-state fermentation of okara using Bacillus subtilis WX-17 for enhanced nutritional profile. Wai Kit Mok, et al. AMB Express. 2019;9:60. PMC6500514, F6
